ECM interaction
Organism: Homo sapiens
Source: ICELLNET, family

Members (82):
- ADAM17, ADAM28, ADAM9, ADGRG1, ADGRG6, BCAM, CD44, COL10A1, COL11A1, COL11A2, COL12A1, COL13A1, COL14A1, COL15A1, COL16A1, COL17A1, COL18A1, COL19A1, COL1A1, COL1A2, COL20A1, COL21A1, COL22A1, COL24A1, COL26A1, COL27A1, COL28A1, COL2A1, COL3A1, COL4A1, COL4A2, COL4A3, COL4A4, COL4A5, COL4A6, COL5A1, COL5A2, COL5A3, COL6A1, COL6A2, COL6A3, COL6A5, COL6A6, COL7A1, COL8A1, COL8A2, COL9A1, COL9A2, COL9A3, DDR1
- DDR2, FGA, FGB, FGG, FN1, HSPG2, ITGA1, ITGA10, ITGA11, ITGA2, ITGA2B, ITGA3, ITGA4, ITGA5, ITGA6, ITGA8, ITGA9, ITGAM, ITGAV, ITGB1, ITGB2, ITGB3, ITGB5, ITGB6, ITGB7, LAMA2, LAMA5, SDC4, SELL, SELP, THBS1, VCAN